Target: DVL1
Organism: Homo sapiens
Identifier: O14640
Protein name: Segment polarity protein dishevelled homolog DVL-1

Regulation collected from pathway and interaction resources:
1. CSNK2A1 (Casein kinase II subunit alpha) activates DVL1 [ACSN, HPRD, KEGG, Lit-BM-17, PhosphoPoint, Wang; PMID 10671551, 10747897, 10837139, 11689703, 11972058, 16707567, 17374729, 20558317, 20976471, 21285348, 21506126, 10806215, 25241761]
2. CSNK2B (Casein kinase II subunit beta) acts on DVL1 [ACSN, Wang; PMID 10671551, 10747897, 10837139, 11689703, 11972058, 16707567, 17374729, 20558317, 20976471, 21285348, 21506126]
3. CSNK1E (Casein kinase I isoform epsilon) activates (majority of sources) or inhibits DVL1 [Cui2007, HPRD, IntAct, NetPath, PhosphoPoint, SIGNOR, SPIKE, SignaLink3, Wang, iPTMnet; PMID 11487578, 11818547, 11425858, 14966280, 16965538, 20215527, 21285348, 20006983, 23331499]
4. F2R (Proteinase-activated receptor 1) acts on DVL1 [ACSN; PMID 11694535, 14652070, 15707890, 17374729, 17430994, 20223821, 21506126, 21640127]
5. PRKCD (Protein kinase C delta type) acts on DVL1 [ACSN, SPIKE; PMID 11313945, 11940581, 12958364, 15567848, 21386996, 12842914, 18653728]
6. PRKCA (Protein kinase C alpha type) acts on DVL1 [ACSN, SPIKE; PMID 11313945, 11940581, 12958364, 15567848, 21386996, 17558396]
7. MARK2 (Serine/threonine-protein kinase MARK2) acts on DVL1 [ACSN, SPIKE; PMID 16707567, 17721078, 21285348, 11433294, 15935773]
8. INVS (Inversin) inhibits (majority of sources) or activates DVL1 [KEGG, SIGNOR, SPIKE, SignaLink3; PMID 15852005, 20798123, 20006983, 23331499]
9. ARRB1 (Beta-arrestin-1) activates DVL1 [Cui2007, HPRD, NetPath, SPIKE, SignaLink3, Wang; PMID 11742073, 20223821, 23331499]
10. CSNK1D (Casein kinase I isoform delta) activates DVL1 [ACSN, HPRD, PhosphoPoint, SignaLink3, Wang; PMID 21316585, 11818547, 23331499]
11. CSNK1G1 (Casein kinase I isoform gamma-1) activates DVL1 [CA1, Cui2007, Wang; PMID 10409711, 10806215, 9214626]
12. CSNK2A1+CSNK2B complex activates DVL1 [SPIKE; PMID 10806215, 21285348, 9214626]
13. CXXC4 (CXXC-type zinc finger protein 4) inhibits DVL1 [HPRD, KEGG, SPIKE; PMID 11113207, 15108311, 18931698]
14. DIXDC1 (Dixin) activates DVL1 [SPIKE, SignaLink3; PMID 12526749, 15262978, 21189423]
15. FZD7 (Frizzled-7) activates DVL1 [ELM, SIGNOR, Wang; PMID 14636582, 19388021, 22179044]
16. KLHL12 (Kelch-like protein 12) inhibits DVL1 [ELM, HINT, SIGNOR, SPIKE; PMID 32574548, 16547521, 20970343]
17. RAC1 (Ras-related C3 botulinum toxin substrate 1) activates DVL1 [HPRD, NetPath, SPIKE, Wang; PMID 12533515, 15608632, 17363564]
18. SDC4 (Syndecan-4) activates DVL1 [SIGNOR, SPIKE; PMID 23151663, 16604063, 18403410]
19. SMAD1 (SMAD family member 1) activates DVL1 [NetPath, SIGNOR, SPIKE, SignaLink3; PMID 16621789, 12650946, 23331499]
20. CXXC5 (CXXC-type zinc finger protein 5) inhibits DVL1 [SPIKE; PMID 19643732, 20220130]
21. FZD2 (Frizzled-2) activates DVL1 [Cui2007, ELM, SIGNOR, Wang; PMID 19388021, 23151663]
22. FZD3 (Frizzled-3) activates DVL1 [ELM, SIGNOR, Wang; PMID 19388021, 22944199]
23. FZD4 (Frizzled-4) activates DVL1 [ELM, SIGNOR, Wang; PMID 19388021, 27096005]
24. GNAO1 (Guanine nucleotide-binding protein G(o) subunit alpha) activates DVL1 [KEGG, SPIKE, Wang; PMID 19561403, 19705439]
25. GSK3B (Glycogen synthase kinase-3 beta) acts on DVL1 [NetPath, PhosphoPoint, Wang; PMID 10428961, 16914735]
26. HECW1 (E3 ubiquitin-protein ligase HECW1) inhibits DVL1 [HPRD, SIGNOR, SPIKE; PMID 14684739, 16713569]
27. RYK (Inactive tyrosine-protein kinase RYK) activates DVL1 [SIGNOR, SPIKE, SignaLink3; PMID 15454084, 23331499]
28. ANAPC2 (Anaphase-promoting complex subunit 2) inhibits DVL1 [SIGNOR, SPIKE; PMID 19805045]
29. ANKRD6 (Ankyrin repeat domain-containing protein 6) activates DVL1 [SPIKE; PMID 17032765]
30. ATR (Serine/threonine-protein kinase ATR) acts on DVL1 [SPIKE; PMID 18077418]
31. CCDC88C (Protein Daple) inhibits DVL1 [HPRD, SPIKE; PMID 14750955]
32. CUL3+RBX1+SKP1 complex inhibits DVL1 [SIGNOR; PMID 16547521]
33. DAAM1 (Disheveled-associated activator of morphogenesis 1) activates DVL1 [HPRD, KEGG, SPIKE, Wang; PMID 11779461]
34. FZD1 (Frizzled-1) activates DVL1 [SIGNOR, Wang; PMID 22944199]
35. FZD5 (Frizzled-5) activates DVL1 [SIGNOR, Wang; PMID 23151663]
36. FZD6 (Frizzled-6) activates DVL1 [SIGNOR, Wang; PMID 22944199]
37. GNB2 (Guanine nucleotide-binding protein G(I)/G(S)/G(T) subunit beta-2) inhibits DVL1 [SPIKE; PMID 19561403]
38. LRP5 (Low-density lipoprotein receptor-related protein 5) activates DVL1 [SIGNOR; PMID 23209147]
39. LRP6 (Low-density lipoprotein receptor-related protein 6) activates DVL1 [SIGNOR, Wang; PMID 23209147]
40. MYC (Myc proto-oncogene protein) activates DVL1 [SPIKE; PMID 17093053]
41. WWTR1 (WW domain-containing transcription regulator protein 1) inhibits DVL1 [SIGNOR; PMID 22153608]
42. YAP1 (Transcriptional coactivator YAP1) inhibits DVL1 [SIGNOR; PMID 23178811]
43. Signalling regulators without a cited paper, each activates DVL1: BAMBI, HLA-DQB1 [KEGG]; CDC42, CSNK1A1, FZD8, FZD9, GNAQ, ROR2, WNT1 [Wang]; CSNK2A2, ELF3, POFUT1, SMO [Cui2007, Wang]; FZD10 [KEGG, Wang]
44. Signalling regulators without a cited paper, each inhibits (majority of sources) or activates DVL1: NKD1 [KEGG, Wang]
45. Signalling regulators without a cited paper, each inhibits DVL1: NKD2 [Wang]; SENP2 [KEGG, Wang]
46. CTCF (Transcriptional repressor CTCF) regulates transcription of DVL1 [HOCOMOCO, JASPAR, PAZAR, DoRothEA confidence C; PMID 20219941, 21795385]
47. ESR2 (Estrogen receptor beta) regulates transcription of DVL1 [PAZAR; PMID 21235772]
48. SMARCA4 (SWI/SNF-related matrix-associated actin-dependent regulator of chromatin subfamily A member 4) regulates transcription of DVL1 [PAZAR; PMID 19505939]
49. hsa-miR-139 targets the mRNA of DVL1 [miRTarBase; PMID 32641995]
50. Phosphorylation at Ser139 by CSNK1E [SIGNOR; PMID 16965538]
51. Phosphorylation at Ser142 by CSNK1E [SIGNOR; PMID 16965538]
52. Binding partners, no direction known: AKT1 [NetPath, SPIKE, Wang; PMID 16914735, 12533515]; APC2 [KEGG, Wang]; AR [Cui2007, Wang]; ARHGEF18 [SPIKE; PMID 18256687, 20810787]; ARHGEF19 [DOMINO, SPIKE; PMID 18256687]; ARRB2 [SPIKE; PMID 12958364, 17426148]; BRD7 [Cui2007, HPRD, SPIKE, Wang; PMID 12941796]; CAMK2A [Cui2007, Wang]; CSRP1 [SPIKE; PMID 17592114]; DACT1 [SPIKE; PMID 11941372, 17084360]; DACT2 [SPIKE; PMID 11970895, 16446366]; DACT3 [SPIKE; PMID 11970895, 16446366]; DVL1 [HINT, HPRD, MPPI, NetPath; PMID 10330181, 10428961, 12533515, 16621789, 16914735, 19561074]; DVL2 [HINT, IntAct; PMID 20224554, 33961781]; DVL3 [CancerCellMap, Cui2007, HINT, HPRD, IntAct, Lit-BM-17, MPPI, Wang; PMID 10330181]; DYNLT1 [HPRD, MPPI; PMID 10644691]; EFNB1 [SPIKE; PMID 16362052, 19005214]; EPS8 [HPRD, SPIKE; PMID 10581192, 16225669]; FRAT1 [HPRD, KEGG, NetPath, SPIKE, Wang; PMID 10428961, 1042896, 15681612]; HAT1 [Cui2007, Wang]; HIPK1 [SPIKE; PMID 19183803]; JAG1 [Cui2007, Wang]; KAT7 [Cui2007, Wang]; LLGL1 [SPIKE; PMID 16251968]; LRRFIP2 [SPIKE; PMID 15677333]; MUSK [SPIKE, Wang; PMID 12165471]; NXN [SPIKE; PMID 16604061]; PAK1 [SPIKE, Wang; PMID 12165471]; PARD6A [SPIKE; PMID 19379695]; PIP5K1A [SPIKE; PMID 18772438]
53. Binding partners, no direction known: PLEC [Cui2007, Wang]; PPM1A [HPRD, MPPI; PMID 10644691]; PPP2CA [SPIKE; PMID 10644691]; PRICKLE1 [KEGG, Wang]; PTK7 [SPIKE; PMID 15229603, 19004858, 21132015]; PTPA [SPIKE; PMID 16547521]; SCYL2 [SPIKE; PMID 19001364, 20220130]; SMAD2 [Cui2007, HPRD, NetPath, SPIKE, Wang; PMID 12650946, 15888125]; SMAD4 [Cui2007, HPRD, NetPath, SPIKE, Wang; PMID 12650946]; SMAD7 [Cui2007, HPRD, NetPath, SPIKE, Wang; PMID 12650946]; SP1 [Cui2007, Wang]; SYT1 [SPIKE; PMID 17212654]; TGIF1 [Cui2007, Wang]; TSC2 [SPIKE; PMID 15972957]; USP13 [HPRD, SPIKE; PMID 16169070]; VANGL1 [HPRD, SPIKE, Wang; PMID 15456783, 16204073]; VANGL2 [Cui2007, HPRD, KEGG, SPIKE, Wang; PMID 12490194, 15456783]; WASL [Cui2007, Wang]; WWOX [SPIKE; PMID 19465938]

Intercellular roles and location: intracellular, plasma membrane
SIGNOR pathways: Acute Myeloid Leukemia; WNT Signaling
NetPath pathways: Transforming growth factor beta (TGF-beta) receptor; Wnt
SignaLink pathways: WNT